Organism: Escherichia coli K-12
EC: 2.6.1.16
Copies in the complex: 2

## Function
Involved in metabolic process. Catalyzes the first step in hexosamine metabolism, converting fructose-6P into glucosamine-6P using glutamine as a nitrogen source.

## Reactions catalysed
β-D-fructofuranose 6-phosphate + L-Glutamine <=> Glucosamine 6-phosphate + L-Glutamic acid
Fructose 6-phosphate + L-Glutamine => L-Glutamic acid + Glucosamine 6-phosphate
β-D-fructofuranose 6-phosphate + L-Glutamine <=> D-glucosamine 6-phosphate + L-Glutamic acid

Enzyme or complex: D-fructose-6-phosphate aminotransferase (Glucosamine--fructose-6-phosphate aminotransferase [isomerizing], glmS, UniProt P17169)